climbazole
Homo sapiens, Comparative Toxicogenomics Database, MeSH C108286

Climbazole results in decreased activity of protein:
- AHR, CYP17A1, ESR1 (PMID 38795739)

Climbazole results in increased expression of mRNA:
- CYP19A1 (PMID 38795739)

Climbazole results in increased expression of protein:
- CYP19A1 (PMID 38795739)

Effects on cell and tissue processes:
- climbazole results in increased negative regulation of cortisol secretion, in Adrenal Glands, Cell Line, Tumor (PMID 38795739)
- climbazole results in increased negative regulation of estradiol secretion, in Adrenal Glands, Cell Line, Tumor (PMID 38795739)
- climbazole results in increased negative regulation of testosterone secretion, in Adrenal Glands, Cell Line, Tumor (PMID 38795739)
